Caption: Molecular architecture of the NMDA receptor. NMDAR is a transmembrane ion channel protein composed of four subunits (typically 2 GluN1 and 2 GluN2), which together form a channel selective for cations. This receptor has two important ligand‐binding sites: the glycine‐binding site on the GluN1 subunit and the glutamate‐binding site on the GluN2 subunit. In the resting state, even if both sites are simultaneously occupied by their respective agonist ligands, the channel remains blocked by Mg2⁺ ions and remains closed. When NMDAR postsynaptic depolarization releases Mg2⁺ ions, glutamate and glycine co‐agonists bind to the receptor, opening the NMDAR channel, leading to increased Ca2⁺ influx, and subsequently activating downstream second messengers. Ketamine and its derivatives can inactivate the receptor and inhibit downstream signaling pathways by binding to the PCP site within the channel
Paper: Esketamine/Ketamine: Dual‐Action Mechanisms and Clinical Prospects beyond Anesthesia in Psychiatry, Immunology, and Oncology. Yinxin Wang, et al. Adv Sci (Weinh). 2026 Feb;13(7). PMC12866882, F2
Pathway figure: Molecular architecture of the NMDA receptor
